Pathway: glutathione biosynthesis
Organism: Desulfotalea psychrophila (strain LSv54 / DSM 12343)

Class: Sulfur metabolism

Sub-pathway: glutathione from L-cysteine and L-glutamate
Step 1 of 2: Glutathione biosynthesis bifunctional protein GshAB, gene gshAB (DP1233), UniProt Q6ANW2, EC 6.3.2.2, 6.3.2.3
  L-cysteine + L-glutamate + ATP = gamma-L-glutamyl-L-cysteine + ADP + phosphate + H(+) [RHEA:13285]
  gamma-L-glutamyl-L-cysteine + glycine + ATP = glutathione + ADP + phosphate + H(+) [RHEA:13557]
  Cofactors: Mg(2+), Mn(2+)
  Evidence for the pathway: by sequence model
Step 2 of 2: Glutathione biosynthesis bifunctional protein GshAB, gene gshAB (DP1233), UniProt Q6ANW2, EC 6.3.2.2, 6.3.2.3
  L-cysteine + L-glutamate + ATP = gamma-L-glutamyl-L-cysteine + ADP + phosphate + H(+) [RHEA:13285]
  gamma-L-glutamyl-L-cysteine + glycine + ATP = glutathione + ADP + phosphate + H(+) [RHEA:13557]
  Cofactors: Mg(2+), Mn(2+)
  Function: Synthesizes glutathione from L-glutamate and L-cysteine via gamma-L-glutamyl-L-cysteine.
  Evidence for the pathway: by sequence model
